Possible Homo sapiens genes, matched automatically to the figure's text: BMP2, RUNX2, MEPE, CTNNB1, NFATC1, MMP13, MMP9, DCSTAMP, MMP2, MICE, CTSK, OSCAR, ATP6V0D2

Caption: Anthocyanins exert their preventive and therapeutic effects against osteoporosis through multiple molecular mechanisms. Their pro-osteogenic effects involve promoting osteoblast differentiation, including the activation of signaling pathways such as Wnt/β-catenin, ERK/MAPK, and BMP, inhibiting GSK-3β, upregulating SIRT1 and BMP2, enhancing antioxidant capacity, and ultimately promoting the expression of Runx2, ALP, and other osteogenic-related factors, improving bone matrix mineralization levels, and increasing bone formation. Additionally, anthocyanins inhibit osteoclast activity (anti-osteoclastogenic) by suppressing NF-κB, RANKL-related signaling, and calcium signaling pathways, reducing the expression of osteoclast-related genes (such as c-Fos, NFATc1, TRAP, CTSK, and MMP9), increasing the OPG/RANKL ratio, and decreasing bone resorption. MBE, maqui berry extract; AEBR, anthocyanin-rich extract from black rice; AHs, anthocyanin-enriched polyphenols from Hibiscus syriacus L.; BJ, blueberry juice; D3R, delphinidin-3-rutinoside; Dp, delphinidin; Pt, petunidin; CC, cyanidin chloride; BC, blackcurrant; C3G, cyanidin-3-glucoside; PCA, protocatechuic acid. Created with BioRender.com
Paper: Anthocyanins and musculoskeletal diseases: mechanisms and therapeutic potential. Xing Lv, et al. Front Nutr. 2025;12(NA). PMC12408315, F4
Pathway figure: Anthocyanins exert their preventive and therapeutic effects against osteoporosis through multiple molecular mechanisms
